Acetyl-CoA biosynthesis in Solibacter usitatus (strain Ellin6076)

Class: Metabolic intermediate biosynthesis

Sub-pathway: acetyl-CoA from acetate
Step 1 of 2: Acetate kinase, gene ackA (Acid_3041), UniProt Q022T0, EC 2.7.2.1
  acetate + ATP = acetyl phosphate + ADP [RHEA:11352]
  Cofactors: Mg(2+), Mn(2+)
  Location: Cytoplasm
  Function: Catalyzes the formation of acetyl phosphate from acetate and ATP. Can also catalyze the reverse reaction.
  Evidence for the pathway: by sequence model
